Relations of Homo sapiens MAPK6 in PhosphoSitePlus, through Pathway Commons

MAPK6 controls phosphorylation of ACTR3 [PMID 22115753, 22617229, 23186163, 23312004, 23911959, 24719451 and 3 more]; KLF15 [PMID 37853052]; NCOA3 [PMID 15302935, 15383283, 15808510, 16964243, 17157789, 18162290 and 35 more]; SVIL [PMID 18187866, 18212344, 18452278, 18669648, 19276368, 19651622 and 36 more]; TDP2 [PMID 26701725].
MAPK6 has its phosphorylation controlled by CDK1 [PMID 18235225, 20236090, 21983960, 22617229, 23186163, 24782546 and 1 more]; PAK2 [PMID 8621539, 8662649, 17161475, 18248330, 18669648, 18720373 and 27 more].